HBA1: pathway-derived functional interactions
Reactome functional interaction network. Organism: Homo sapiens.

HBA1 is acted on by [catalysis] CYB5R1, CYB5R2, CYB5R4, CYB5RL.
HBA1 is acted on by [expression control] NFIC.
HBA1 is functionally linked, without direction, to [same complex, same reaction, shared input] HBB.
HBA1 is functionally linked, without direction, to [same complex, shared input] APOA1, APOL1, CD163, HP, HPR.
HBA1 is functionally linked, without direction, to [same reaction] AHSP.
HBA1 is functionally linked, without direction, to [shared input] HPX.